pancreatic cancer
Homo sapiens, PhosphoSitePlus disease-associated sites

Proteins with increased modification (4):
- AKT1 (AKT serine/threonine kinase 1): S473-p increased; S473-p increased (phosphorylation associated with poor overall survival); T308-p increased (high BAP28  or low AktT308 increased survival and response to gemcitabine); PMID 15467756, 21474066, 26676747, 28363942
- GSK3B (glycogen synthase kinase 3 beta): S9-p increased (phosphorylation associated with poor overall survival); PMID 21474066
- MAPRE1 (microtubule associated protein RP/EB family member 1): T206-p increased (correlated with high ASK1 expression; ASK1-mediated phosphorylation of EB1 may contribute to pancreatic cancer cell proliferation); PMID 29228685
- MTOR (mechanistic target of rapamycin kinase): S2448-p increased (phosphorylation associated with poor overall survival); PMID 21474066

Proteins with other changes (1):
- RALA (RAS like proto-oncogene A): S194-p ; PMID 19901077
